MNXR110036: agmatine deiminase

Reaction: amidine (MNXM41769) + H2O (WATER) = NH4(+) (MNXM729302) + Amide (MNXM94421)
Not balanced or not checked.
EC numbers: 3.5.3.12 (agmatine deiminase); 3.5.3.13 (formimidoylglutamate deiminase); 3.5.3.5 (formimidoylaspartate deiminase); 3.5.3.6 (arginine deiminase); 3.5.3.9 (allantoate deiminase)

The same reaction in each source database:
- KEGG R06138: Amidine + H2O <=> Amide + Ammonia
- ModelSEED rxn07059: H2O + H+ + Amidines = NH3 + Amide
